Pathway: chorismate biosynthesis
Organism: Ajellomyces capsulatus (strain G186AR / H82 / ATCC MYA-2454 / RMSCC 2432) (Darling's disease fungus) (Histoplasma capsulatum)

Class: Metabolic intermediate biosynthesis

Sub-pathway: chorismate from D-erythrose 4-phosphate and phosphoenolpyruvate
Step 2 of 7: Pentafunctional AROM polypeptide, gene HCBG_03893, UniProt C0NL63, EC 4.2.3.4, 2.5.1.19, 2.7.1.71, 4.2.1.10, 1.1.1.25
  7-phospho-2-dehydro-3-deoxy-D-arabino-heptonate = 3-dehydroquinate + phosphate [RHEA:21968]
  3-dehydroquinate = 3-dehydroshikimate + H2O [RHEA:21096]
  shikimate + NADP(+) = 3-dehydroshikimate + NADPH + H(+) [RHEA:17737]
  shikimate + ATP = 3-phosphoshikimate + ADP + H(+) [RHEA:13121]
  3-phosphoshikimate + phosphoenolpyruvate = 5-O-(1-carboxyvinyl)-3-phosphoshikimate + phosphate [RHEA:21256]
  Cofactors: Zn(2+)
  Location: Cytoplasm
  Evidence for the pathway: by sequence model
Step 3 of 7: Pentafunctional AROM polypeptide, gene HCBG_03893, UniProt C0NL63, EC 4.2.3.4, 2.5.1.19, 2.7.1.71, 4.2.1.10, 1.1.1.25
  7-phospho-2-dehydro-3-deoxy-D-arabino-heptonate = 3-dehydroquinate + phosphate [RHEA:21968]
  3-dehydroquinate = 3-dehydroshikimate + H2O [RHEA:21096]
  shikimate + NADP(+) = 3-dehydroshikimate + NADPH + H(+) [RHEA:17737]
  shikimate + ATP = 3-phosphoshikimate + ADP + H(+) [RHEA:13121]
  3-phosphoshikimate + phosphoenolpyruvate = 5-O-(1-carboxyvinyl)-3-phosphoshikimate + phosphate [RHEA:21256]
  Cofactors: Zn(2+)
  Location: Cytoplasm
  Evidence for the pathway: by sequence model
Step 4 of 7: Pentafunctional AROM polypeptide, gene HCBG_03893, UniProt C0NL63, EC 4.2.3.4, 2.5.1.19, 2.7.1.71, 4.2.1.10, 1.1.1.25
  7-phospho-2-dehydro-3-deoxy-D-arabino-heptonate = 3-dehydroquinate + phosphate [RHEA:21968]
  3-dehydroquinate = 3-dehydroshikimate + H2O [RHEA:21096]
  shikimate + NADP(+) = 3-dehydroshikimate + NADPH + H(+) [RHEA:17737]
  shikimate + ATP = 3-phosphoshikimate + ADP + H(+) [RHEA:13121]
  3-phosphoshikimate + phosphoenolpyruvate = 5-O-(1-carboxyvinyl)-3-phosphoshikimate + phosphate [RHEA:21256]
  Cofactors: Zn(2+)
  Location: Cytoplasm
  Evidence for the pathway: by sequence model
Step 5 of 7: Pentafunctional AROM polypeptide, gene HCBG_03893, UniProt C0NL63, EC 4.2.3.4, 2.5.1.19, 2.7.1.71, 4.2.1.10, 1.1.1.25
  7-phospho-2-dehydro-3-deoxy-D-arabino-heptonate = 3-dehydroquinate + phosphate [RHEA:21968]
  3-dehydroquinate = 3-dehydroshikimate + H2O [RHEA:21096]
  shikimate + NADP(+) = 3-dehydroshikimate + NADPH + H(+) [RHEA:17737]
  shikimate + ATP = 3-phosphoshikimate + ADP + H(+) [RHEA:13121]
  3-phosphoshikimate + phosphoenolpyruvate = 5-O-(1-carboxyvinyl)-3-phosphoshikimate + phosphate [RHEA:21256]
  Cofactors: Zn(2+)
  Location: Cytoplasm
  Evidence for the pathway: by sequence model
Step 6 of 7: Pentafunctional AROM polypeptide, gene HCBG_03893, UniProt C0NL63, EC 4.2.3.4, 2.5.1.19, 2.7.1.71, 4.2.1.10, 1.1.1.25
  7-phospho-2-dehydro-3-deoxy-D-arabino-heptonate = 3-dehydroquinate + phosphate [RHEA:21968]
  3-dehydroquinate = 3-dehydroshikimate + H2O [RHEA:21096]
  shikimate + NADP(+) = 3-dehydroshikimate + NADPH + H(+) [RHEA:17737]
  shikimate + ATP = 3-phosphoshikimate + ADP + H(+) [RHEA:13121]
  3-phosphoshikimate + phosphoenolpyruvate = 5-O-(1-carboxyvinyl)-3-phosphoshikimate + phosphate [RHEA:21256]
  Cofactors: Zn(2+)
  Location: Cytoplasm
  Function: The AROM polypeptide catalyzes 5 consecutive enzymatic reactions in prechorismate polyaromatic amino acid biosynthesis.
  Evidence for the pathway: by sequence model
